Reactions and enzymes of one metabolic pathway
- no enzyme assigned: D-arabinofuranose = D-arabinopyranose
   note: natural substrates
   ids: MetaCyc RXN-14807
- D-arabinose 1-dehydrogenase (NADP+) (EC 1.1.1.427): D-arabinofuranose + NADP+ = D-arabinono-1,4-lactone + NADPH + H+
   note: natural substrates
   ids: MetaCyc RXN-8776
- D-arabinonolactonase (EC 3.1.1.30): D-arabinono-1,4-lactone + H2O = D-arabinonate
   note: natural substrates
   ids: KEGG R02714; MetaCyc D-ARABINONOLACTONASE-RXN; BRENDA BR11714
- Arabinonate dehydratase (EC 4.2.1.5); L-fuconate dehydratase (EC 4.2.1.68) [Homo sapiens ENOSF1]: D-Arabinonate = 2-dehydro-3-deoxy-D-arabinonate + H2O
   note: natural substrates
   ids: KEGG R03032; MetaCyc ARABINONATE-DEHYDRATASE-RXN; SABIO-RK 2881; BRENDA BR429
- 2-dehydro-3-deoxy-D-arabinonate dehydratase (EC 4.2.1.141): 2-dehydro-3-deoxy-D-arabinonate = 2,5-dioxopentanoate + H2O
   note: natural substrates
   ids: KEGG R09186; MetaCyc RXN-8777; BRENDA BR50477
- succinate-semialdehyde dehydrogenase [NAD(P)+] (EC 1.2.1.16) [Saccharomyces cerevisiae S288C UGA2; Escherichia coli K-12 sad]; succinate-semialdehyde dehydrogenase (NAD+) (EC 1.2.1.24) [Homo sapiens ALDH2, ALDH5A1; Mus musculus Aldh2, Aldh5a1; Escherichia coli K-12 puuC; Arabidopsis thaliana ALDH5F1]; 2,5-dioxovalerate dehydrogenase (EC 1.2.1.26) [Bacillus subtilis subsp. subtilis str. 168 gucD]; aldehyde dehydrogenase (NAD+) (EC 1.2.1.3) [Homo sapiens ALDH1A1, ALDH1B1, ALDH3A2, ALDH3B2, ALDH7A1, ALDH9A1, ALDH2; Mus musculus Aldh1a1, Aldh1a7, Aldh1b1, Aldh3a2, Aldh3b2, Aldh3b3, Aldh7a1, Aldh9a1, Aldh2; Saccharomyces cerevisiae S288C ALD2, ALD3, HFD1; Arabidopsis thaliana ALDH22A1, ALDH2B4, ALDH2B7, ALDH2C4, ALDH3F1, ALDH3H1, ALDH3I1, ALDH7B4; Bacillus subtilis subsp. subtilis str. 168 ywdH, aldX, dhaS, aldY]: 2,5-dioxopentanoate + NADP+ + H2O = 2-oxoglutarate + NADPH + H+
   note: natural substrates
   ids: KEGG R00264; MetaCyc 25-DIOXOVALERATE-DEHYDROGENASE-RXN,RXN-8775; SABIO-RK 769; BRENDA BR29396
Gene names in square brackets are Swiss-Prot proteins with that EC number.

Pathway: D-arabinose degradation III (MetaCyc pathway; reactions matched in BKMS-react)